MNXR195795: R04981

Reaction: S-adenosyl-L-homocysteine (MNXM1102167) + 2-methoxy-6-(all-trans-hexaprenyl)phenol (MNXM1369477) + H(+) (MNXM1) = S-adenosyl-L-methionine (MNXM1363767) + 3-(all-trans-hexaprenyl)benzene-1,2-diol (MNXM1370737)
Mass and charge balanced.
Compounds:
- S-adenosyl-L-homocysteine (MNXM1102167; chebi:57856), C14H20N6O5S, charge 0, SMILES NC1=NC=NC2=C1N=CN2[C@@H]1O[C@H](CSCC[C@H]([NH3+])C(=O)[O-])[C@@H](O)[C@H]1O
- 2-methoxy-6-(all-trans-hexaprenyl)phenol (MNXM1369477; chebi:1109), C37H56O2, charge 0, SMILES COC1=CC=CC(C/C=C(\C)CC/C=C(\C)CC/C=C(\C)CC/C=C(\C)CC/C=C(\C)CCC=C(C)C)=C1O
- H(+) (MNXM1; mnx:PROTON), H, charge 1, SMILES [H+]
- S-adenosyl-L-methionine (MNXM1363767; chebi:59789), C15H23N6O5S, charge 1, SMILES C[S+](CC[C@H]([NH3+])C(=O)[O-])C[C@H]1O[C@@H](N2C=NC3=C2N=CN=C3N)[C@H](O)[C@@H]1O
- 3-(all-trans-hexaprenyl)benzene-1,2-diol (MNXM1370737; chebi:1107), C36H54O2, charge 0, SMILES CC(C)=CCC/C(C)=C/CC/C(C)=C/CC/C(C)=C/CC/C(C)=C/CC/C(C)=C/CC1=CC=CC(O)=C1O
EC numbers: 2.1.1.-; 2.1.1.222 (2-polyprenyl-6-hydroxyphenol methylase)

The same reaction in each source database:
- Rhea 50224: 3-(all-trans-hexaprenyl)benzene-1,2-diol + S-adenosyl-L-methionine = 2-methoxy-6-(all-trans-hexaprenyl)phenol + S-adenosyl-L-homocysteine + H(+)
- ModelSEED rxn03389 (R04981): S-Adenosyl-L-methionine + 2-Hexaprenyl-6-hydroxyphenol = S-Adenosyl-homocysteine + H+ + 2-Hexaprenyl-6-methoxyphenol
